Reaction: N-acetyl-D-glucosamine + 6-phospho-alpha-D-mannose derivative = Glycoprotein N-acetyl-D-glucosaminyl-phospho-D-mannose + H2O
Not balanced or not checked.

The same reaction in each source database:
- KEGG: Glycoprotein N-acetyl-D-glucosaminyl-phospho-D-mannose + H2O <=> N-Acetyl-D-glucosamine + Glycoprotein phospho-D-mannose
- ModelSEED: H2O + Glycoprotein N-acetyl-D-glucosaminyl-phospho-D-mannose = H+ + N-Acetyl-D-glucosamine + Glycoprotein phospho-D-mannose

Names: glycoprotein-N-acetyl-D-glucosaminyl-phospho-D-mannose N-acetyl-D-glucosaminylphosphohydrolase; Glycoprotein-N-acetyl-D-glucosaminyl-phospho-D-mannose; N-acetyl-D-glucosaminylphosphohydrolase; R04373; N-acetylglucosamine-1-phosphodiester alpha-N-acetylglucosaminidase
EC numbers: 3.1.4.45 (N-acetylglucosamine-1-phosphodiester alpha-N-acetylglucosaminidase)
Source identifiers: KEGG R04373, ModelSEED rxn03036
MetaNetX MNXR139273
